Compound: Nepetalactone trans-cis-form
KEGG compound C09792

## Properties
- Formula: C10H14O2
- Exact mass: 166.0994
- Mol weight: 166.22

## Classification
- Lipids > PR  Prenol lipids > PR01 Isoprenoids > PR0102 C10 isoprenoids (monoterpenes) > PR010207 Iridoid, 10-alkyliridoid and secoiridoid monoterpenoids
- Phytochemical compounds > Terpenoids > Monoterpenoids (C10) > Iridoids

## Cross-references
- CAS: 17257-15-7
- PubChem: 11980
- ChEBI: 7519
- LIPIDMAPS: LMPR0102070014
- KNApSAcK: C00003092
- J-GLOBAL: J243.857G
